Reaction: Reduced glutathione + Enzyme-ATP-Spermidine complex <-> Enzyme-ATP-Glutathione-Spermidine complex (SABIO-RK)

Trypanosoma brucei: trypanothione synthase (EC 6.3.1.9), tryS (Q8IEX1). Source: Dissecting the catalytic mechanism of Trypanosoma brucei trypanothione synthetase by kinetic analysis and computational modeling (PMID 23814051).
  Enzyme-ATP-Spermidine complex + Reduced glutathione => Enzyme-ATP-Glutathione-Spermidine complex